Possible Homo sapiens genes, matched automatically to the figure's text: TRIM21, MAPT

Caption: Antibodies can target tau both extracellularly and intracellularly. Pathological tau mostly resides within neurons but in certain individuals and/or tauopathies, it is also evident in other cell types, primarily glia (in particular, astrocytes and oligodendrocytes). A much smaller pool of tau aggregates is found extracellularly, in the form of small aggregates that are not easily detected or as remnants of neurofibrillary tangles following the death of the neuron. Some anti-tau antibodies are not readily taken up into neurons, presumably because of their unfavourable charge and, therefore, they work principally in the extracellular compartment. Within this compartment, antibodies might sequester tau aggregates, interfere with their assembly and promote microglial phagocytosis, with the overall effect of blocking the spread of tau pathology between neurons. Other antibodies are easily detected within neurons, in association with tau, and have been shown to work both intracellularly and extracellularly. Within the cells, these antibodies could bind to tau aggregates within the endosomal–lysosomal system and promote their disassembly, leading to enhanced access of lysosomal enzymes to degrade the aggregates; sequester tau assemblies in the cytosol and prevent their release from the neuron; or promote proteosomal degradation via E3 ubiquitin–protein ligase TRIM21 binding. The most efficacious antibodies are likely to target more than one pathway and/or pool of tau.
Paper: Tau-targeting therapies for Alzheimer disease. Erin E. Congdon, et al. Nat Rev Neurol. 2018 Jul;14(7):399-415. PMC6463489, F3
Pathway figure: Tau-targeting therapies for Alzheimer disease
